MRPS11: pathway-derived functional interactions
Reactome functional interaction network. Organism: Homo sapiens.

MRPS11 acts on [catalysis, same complex, shared input] GADD45GIP1, MRPL1, MRPL10, MRPL11, MRPL12, MRPL13, MRPL14, MRPL15, MRPL16, MRPL17, MRPL18, MRPL19, MRPL2, MRPL20, MRPL21, MRPL22, MRPL23, MRPL24, MRPL27, MRPL28, MRPL3, MRPL30, MRPL32, MRPL33, MRPL34, MRPL35, MRPL36, MRPL37, MRPL38, MRPL39, MRPL4, MRPL40, MRPL41, MRPL42, MRPL43, MRPL44, MRPL45, MRPL46, MRPL47, MRPL48, MRPL49, MRPL50, MRPL51, MRPL52, MRPL53, MRPL54, MRPL55, MRPL57, MRPL58, MRPL9, OXA1L.
MRPS11 is functionally linked, without direction, to [same complex, shared input] GFM1, GFM2, MRRF, MTIF2, MTIF3, MTRF1L, TUFM.
MRPS11 is functionally linked, without direction, to [same complex] AURKAIP1, CHCHD1, DAP3, ERAL1, KGD4, MRPS10, MRPS12, MRPS14, MRPS15, MRPS16, MRPS17, MRPS18A, MRPS18B, MRPS18C, MRPS2, MRPS21, MRPS22, MRPS23, MRPS24, MRPS25, MRPS26, MRPS27, MRPS28, MRPS30, MRPS31, MRPS33, MRPS34, MRPS35, MRPS5, MRPS6, MRPS7, MRPS9, PTCD3.